Toll signalling pathway of C
Scrutinizing the immune defence inventory of Camponotus floridanus applying total transcriptome sequencing. Shishir K. Gupta, et al. BMC Genomics. 2015;16(1):540. PMC4508827, Fig. 5

The Toll signalling pathway of C. floridanus. All identified signalling components are mapped on the comprehensive immune network of D. melanogaster. The names of the factors correspond to the Drosophila designations. Connectivity among nodes is based either on positive attribute (blue arrow) or negative attribute (red arrow). Missing components are shown in grey colour. Nuclear translocation is shown by a green arrow. Factors significantly upregulated on the transcriptional level upon immune-challenge are shown by green boxes

Automatic matches of the figure's words to Homo sapiens gene names (unchecked): LDLR, SP1, FADD, MYD88, TRAF6, CACTIN, WNT11
